Organism: Rattus norvegicus
Source: PhosphoSitePlus regulatory sites

Modified sites with a known effect (2):
- Y542 phosphorylation: SKRKGHEyTNIKYSL | function: molecular association, regulation; intracellular localization; enzymatic activity, induced; phosphorylation | process: neural plasticity | protein binding: caveolin-1 (induced) | PMID 25672415; 28768764; 35439551
- Y580 phosphorylation: REDSARVyENVGLMQ | function: molecular association, regulation; phosphorylation | protein binding: caveolin-1 (induced) | note: deletion SHP-2 SH2 domain reduces Src  Y419 phosphorylation | PMID 25672415

Protein: Ptpn11 (protein tyrosine phosphatase, non-receptor type 11)
Protein type: EC 3.1.3.48; Motility/polarity/chemotaxis; PHOSPHATASE; Protein phosphatase, tyrosine (non-receptor)
UniProt: P41499
